(S)-6-hydroxynicotine:oxygen oxidoreductase
KEGG reaction R13642

## Equation
(S)-6-Hydroxynicotine + Oxygen <=> 5-(6-Hydroxypyridin-3-yl)-1-methyl-3,4-dihydro-2H-pyrrol-1-ium + Hydrogen peroxide

## Substrate-product pairs
- (S)-6-Hydroxynicotine / 5-(6-Hydroxypyridin-3-yl)-1-methyl-3,4-dihydro-2H-pyrrol-1-ium (RC03606)

## Pathways
- Nicotinate and nicotinamide metabolism (map00760)
- Microbial metabolism in diverse environments (map01120)

## Modules
- Nicotine degradation, pyridine pathway, nicotine => 2,6-dihydroxypyridine/succinate semialdehyde (M00810)

## Orthologs
- (S)-6-hydroxynicotine oxidase (nctB, 6-hlno, K19826)

## Comment
- the first step of two-step reaction (see R03202, R13642+R13643)
